High glucose-induced protein kinase C activation is involved in the dysregulation of Kelch-like 3 (KLHL3) and NaCl cotransporter (NCC) in the obese diabetic kidney
Inhibition of Sodium Glucose Cotransporter 2 Attenuates the Dysregulation of Kelch-Like 3 and NaCl Cotransporter in Obese Diabetic Mice. Kenichi Ishizawa, et al. J Am Soc Nephrol. 2019 May;30(5):782-794. PMC6493993, F8

High glucose-induced protein kinase C activation is involved in the dysregulation of Kelch-like 3 (KLHL3) and NaCl cotransporter (NCC) in the obese diabetic kidney. Hyperglycemia and cellular glucose accumulation can lead to increased protein kinase C (PKC) activity via the increased diacylglycerol (DAG) synthesis. Activated PKC, in turn, phosphorylates and inactivates the ubiquitin ligase component KLHL3 in the distal convoluted tubules, resulting in increased NCC activity and NaCl retention. Sodium glucose cotransporter 2 (SGLT2) inhibitors effectively ameliorate this pathway by reducing blood glucose without stimulating cellular glucose uptake. Insulin and thiazolidinedione (TZD) also ameliorate hyperglycemia but can promote cellular glucose uptake.

Automatic matches of the figure's words to Homo sapiens gene names (unchecked): SLC5A2, PRRT2, PRKCA, PRKCB, PRKCD, PRKCE, PRKCG, PRKCH, PRKCI, PRKCQ, PRKCZ, PRKD3, KLHL3, SLC12A3, SCN1A, NACC1
